Pathway: iron-sulfur cluster biosynthesis
Organism: Vibrio atlanticus (strain LGP32) (Vibrio splendidus (strain Mel32))

Class: Cofactor biosynthesis

Member: Cysteine desulfurase IscS, gene iscS (VS_0607), UniProt B7VJS6, EC 2.8.1.7
  (sulfur carrier)-H + L-cysteine = (sulfur carrier)-SH + L-alanine [RHEA:43892]
  Cofactors: pyridoxal 5'-phosphate
  Location: Cytoplasm
  Function: Master enzyme that delivers sulfur to a number of partners involved in Fe-S cluster assembly, tRNA modification or cofactor biosynthesis. Catalyzes the removal of elemental sulfur atoms from cysteine to produce alanine. Functions as a sulfur delivery protein for Fe-S cluster synthesis onto IscU, an Fe-S scaffold assembly protein, as well as other S acceptor proteins.
  Evidence for the pathway: by sequence model
